Components of the hypothesized Endothelin signaling pathway
Gnaq and Gna11 in the Endothelin Signaling Pathway and Melanoma. Oscar Urtatiz, et al. Front Genet. 2016;7:59. PMC4837292, F1

(A) Components of the hypothesized Endothelin signaling pathway. Constitutively active mutations found in GNAQ and GNA11 in human melanocytic lesions are boxed in red. (B) We hypothesize that Schwann cell precursor derived melanocytes transmit endothelin signals through Gαq/11. Schwann cell precursor derived melanocytes are also susceptible to developing melanocytic lesions when either GNAQ or GNA11 are mutated to their constitutively active forms. This melanomagenic pathway gives rise to non-epithelial associated lesions. Other G protein alpha subunits may transmit endothelin signals in epithelial associated melanomas.

Possible Mus musculus genes, matched automatically to the figure's text: Ednrb, Gy, Por
